FLJ00017: pathway-derived functional interactions
Reactome functional interaction network. Organism: Homo sapiens.

FLJ00017 acts on [activation] RHOA.
FLJ00017 is acted on by [activation] GNA13, GNGT1, WUGSC:H_GS165O14.2.